Transcription factor: brk (brinker)
Organism: Drosophila melanogaster
Source: DroID transcription factor to gene interactions

Targets from REDfly-18-JAN-11 (10):
- bi (bifid)
- brk (brinker)
- Dad (Daughters against dpp)
- Dll (Distal-less)
- dpp (decapentaplegic)
- hry (hairy)
- lab (labial)
- rpr (reaper)
- salm (spalt major)
- zen (zerknullt)
